Pathway: 7-cyano-7-deazaguanine biosynthesis
Organism: Staphylococcus haemolyticus (strain JCSC1435)

Class: Purine metabolism

Member: 7-cyano-7-deazaguanine synthase, gene queC (SH2186), UniProt Q4L4D0, EC 6.3.4.20
  7-carboxy-7-carbaguanine + NH4(+) + 2 ATP => 7-cyano-7-carbaguanine + 2 AMP + 2 diphosphate + 2 H(+) [RHEA:27982]
  7-carboxy-7-carbaguanine + ATP + H(+) => 7-carboxyadenylyl-7-carbaguanine + diphosphate [RHEA:85175]
  7-carboxyadenylyl-7-carbaguanine + NH4(+) => 7-amido-7-carbaguanine + AMP + 2 H(+) [RHEA:85179]
  7-amido-7-carbaguanine + ATP => 7-iminomethyladenylyl-7-carbaguanine + diphosphate [RHEA:85183]
  7-iminomethyladenylyl-7-carbaguanine => 7-cyano-7-carbaguanine + AMP + H(+) [RHEA:85187]
  Cofactors: Zn(2+)
  Evidence for the pathway: by sequence model
